Organism: Homo sapiens
Source: HGNC, mainclass

Members (11):
BMP1, BMP10, BMP15, BMP2, BMP3, BMP4, BMP5, BMP6, BMP7, BMP8A, BMP8B

Category: Bone morphogenetic proteins